Curated chemical-gene interactions, Comparative Toxicogenomics Database
Organism: Fundulus heteroclitus

Interactions in context:
- AQP3A protein results in increased transport of the compound (PMID 22323512)
- 4-Chloromercuribenzenesulfonate inhibits the reaction [MIP protein results in increased transport of the compound] (PMID 11705786)
- Mercuric Chloride inhibits the reaction [MIP protein results in increased transport of the compound] (PMID 11705786)
- MIP protein results in increased transport of the compound (PMID 11705786)

Compound: Water (MeSH D014867)
